MNXR154540: L Alaninylleucine Ala Leu transport via ABC system periplasm

Reaction: L alaninylleucine [side 1] + H(+) [side 1] + ADP [side 1] + phosphate [side 1] = L alaninylleucine [side 2] + ATP [side 1] + H2O [side 1]
Mass and charge balanced. Transport between compartments.
Compounds:
- L alaninylleucine (MNXM1092542; biggM:alaleu)
- H(+) (MNXM1; mnx:PROTON), H, charge 1, SMILES [H+]
- ADP (MNXM40333; chebi:456216), C10H12N5O10P2, charge -3, SMILES NC1=NC=NC2=C1N=CN2[C@@H]1O[C@H](COP(=O)([O-])OP(=O)([O-])[O-])[C@@H](O)[C@H]1O
- phosphate (MNXM9; chebi:43474), HO4P, charge -2, SMILES [H]OP(=O)([O-])[O-]
- ATP (MNXM3; chebi:30616), C10H12N5O13P3, charge -4, SMILES NC1=NC=NC2=C1N=CN2[C@@H]1O[C@H](COP(=O)([O-])OP(=O)([O-])OP(=O)([O-])[O-])[C@@H](O)[C@H]1O
- H2O (WATER; mnx:WATER), H2O, charge 0, SMILES [H]O[H]

The same reaction in each source database:
- BiGG ALALEUabcpp (L Alaninylleucine Ala Leu transport via ABC system periplasm): ADP C10H12N5O10P2 [cytosol] + H+ [cytosol] + Phosphate [cytosol] + L alaninylleucine [cytosol] = ATP C10H12N5O13P3 [cytosol] + H2O H2O [cytosol] + L alaninylleucine [periplasm]
